SLC6A3-STX1A complex
Homo sapiens, CORUM

Amphetamine (AMPH) increases the association of SYN1A with human DAT (hDAT) in a heterologous expression system (hDAT cells) and with native DAT in murine striatal synaptosomes. AMPH-induced association between DAT (SLC6A3) and SYN1A requires CaMKII activity and that inhibition of CaMKII blocks the ability of exogenous SYN1A to promote DA (Dopamine) efflux. These data suggest that AMPH activation of CaMKII supports DAT/SYN1A association, resulting in a mode of DAT capable of DA efflux.

Synonyms: DAT1-SYN1A complex
Functions: regulation of catecholamine secretion
Drugs: Amphetamine (AMPH) increases the association of SYN1A with human DAT (hDAT) in a heterologous expression system (hDAT cells) and with native DAT in murine striatal synaptosomes (PMID: 18617632).
Purification: coimmunoprecipitation; pull down
Reference: PMID 18617632

Subunits (2):
- SLC6A3 (solute carrier family 6 member 3): Sodium-dependent dopamine transporter
- STX1A (syntaxin 1A): Syntaxin-1A
